Reaction: diphosphate + AMP + L-Threonyl-tRNA(Thr) = L-threonine + ATP + a tRNAThr
Not balanced or not checked.
Compounds:
- diphosphate (MNXM11; chebi:33019), HO7P2, charge -3, SMILES [H]OP(=O)([O-])OP(=O)([O-])[O-]
- AMP (MNXM728294; chebi:456215), C10H12N5O7P, charge -2, SMILES NC1=NC=NC2=C1N=CN2[C@@H]1O[C@H](COP(=O)([O-])[O-])[C@@H](O)[C@H]1O
- L-Threonyl-tRNA(Thr) (MNXM741234; biggM:thrtrna), C14H19N6O5*, charge 0, SMILES [*]CC1OC(N2C=NC3=C2N=CN=C3N)C(OC(=O)C(N)C(C)O)C1O
- L-threonine (MNXM142; chebi:57926), C4H9NO3, charge 0, SMILES C[C@@H](O)[C@H]([NH3+])C(=O)[O-]
- ATP (MNXM3; chebi:30616), C10H12N5O13P3, charge -4, SMILES NC1=NC=NC2=C1N=CN2[C@@H]1O[C@H](COP(=O)([O-])OP(=O)([O-])OP(=O)([O-])[O-])[C@@H](O)[C@H]1O
- a tRNAThr (MNXM90883; metacycM:THR-tRNAs), C28H34N11O21P3*, charge -3, SMILES [*]OP(=O)([O-])OC[C@H]1O[C@@H](N2C=CC(N)=NC2=O)[C@H](O)[C@@H]1OP(=O)([O-])OC[C@H]1O[C@@H](N2C=CC(N)=NC2=O)[C@H](O)[C@@H]1OP(=O)([O-])OC[C@H]1O[C@@H](N2C=NC3=C(N)N=CN=C32)[C@H](O)[C@@H]1O

The same reaction in each source database:
- BiGG: AMP C10H12N5O7P + Diphosphate + L-Threonyl-tRNA(Thr) = ATP C10H12N5O13P3 + L-Threonine + TRNA(Thr)
- BiGG: AMP C10H12N5O7P + H+ + Diphosphate + L-Threonyl-tRNA(Thr) = ATP C10H12N5O13P3 + L-Threonine + TRNA(Thr)

Names: Threonyl-tRNA synthetase; Threonyl tRNA synthetase; Threonyl tRNA synthetase mitochondrial; threonine--tRNA ligase
EC numbers: 6.1.1.3 (threonine--tRNA ligase)
Source identifiers: BiGG THRTRS, BiGG THRTRS_1, BiGG THRTRSm
MetaNetX MNXR146545
